Organism: Bos taurus
Type: enzyme
General function: Inorganic ion transport and metabolism
Specific function: Slowly voltage-gated channel mediating the exchange of chloride ions against protons. Functions as antiporter and contributes to the acidification of the lysosome lumen (By similarity).

Associated metabolites:
Chlorine

Pathways:
Kidney Function (SMP0119376)

Protein: Chloride channel protein 7 (gene CLCN7, UniProt Q4PKH3, BMDBP01855)